UDP-alpha-D-galactose:N-acetyl-alpha-D-glucosaminyl-diphospho-ditrans,octacis-undecaprenol 3-beta-galactosyltransferase
KEGG reaction R10432

## Equation
UDP-alpha-D-galactose + N-Acetyl-D-glucosaminyldiphosphoundecaprenol <=> UDP + beta-D-Gal-(1->3)-alpha-D-GlcNAc-diphospho-ditrans,octacis-undecaprenol

## Compounds
  UDP (C00015, C9H14N2O12P2)
  UDP-alpha-D-galactose (C00052, C15H24N2O17P2)
  N-Acetyl-D-glucosaminyldiphosphoundecaprenol (C01289, C63H105NO12P2)
  beta-D-Gal-(1->3)-alpha-D-GlcNAc-diphospho-ditrans,octacis-undecaprenol (C20617, C69H115NO17P2)

## Substrate-product pairs
  UDP / UDP-alpha-D-galactose (RC00005)
  N-Acetyl-D-glucosaminyldiphosphoundecaprenol / beta-D-Gal-(1->3)-alpha-D-GlcNAc-diphospho-ditrans,octacis-undecaprenol (RC00049)

## Enzymes
  UDP-Gal:alpha-D-GlcNAc-diphosphoundecaprenol beta-1,3-galactosyltransferase (EC 2.4.1.303)

## Cross-references
  RHEA: 36750
